Pathway figure: Proposed model
Paper: A stromal Integrated Stress Response activates perivascular cancer-associated fibroblasts to drive angiogenesis and tumour progression. Ioannis I. Verginadis, et al. Nat Cell Biol. 2022;24(6):940-953. PMC9203279, F10

Caption: Working model for host ATF4’s role in tumour progression and metastasis. ATF4 is essential for the CAF activation via direct regulation of Col1a1 expression and by impacting multiple additional steps in the collagen synthesis pathway, including Glycine (Gly) and Proline (Pro) pools. The resulting abrogation of Collagen I (and potentially additional collagen isoforms) in ATF4-deficient FBs leads in dramatic reduction in secreted extracellular matrix collagen, which in turn results in defective CAF activation and reduced levels of angiogenic cytokine signaling to endothelial cells. The resulting defective angiogenesis leads to reduced support for primary and metastatic tumour growth.
